1-Hydroxypyrene-7,8-oxide (cpd19532) in ModelSEED biochemistry

formula C16H10O2, charge 0, mass 234.0; SMILES Oc1ccc2ccc3c4c(ccc1c24)C1OC1C=3; InChIKey MCPCTMSTXTVYSJ-UHFFFAOYSA-N

KEGG C18266

Formed in:
- O2 + 2 H+ + 1-Hydroxypyrene => H2O + 1-Hydroxypyrene-7,8-oxide (rxn16036, EC 1.14.-.-)
Consumed in:
- 1-Hydroxypyrene-7,8-oxide <=> 1,8-Dihydroxypyrene (rxn16037)